MNXR193688: reaction in the MetaNetX namespace

Reaction: UDP-N-acetyl-alpha-D-galactosamine (MNXM1100890) + alpha-D-Gal-(1->3)-alpha-D-GalNAc-PP-Und (MNXM1132735) = UDP (MNXM1102128) + beta-D-GalNAc-(1->4)-alpha-D-Gal-(1->3)-alpha-D-GalNAc-PP-Und (MNXM1132744) + H(+) (MNXM1)
Mass and charge balanced.
Compounds:
- UDP-N-acetyl-alpha-D-galactosamine (MNXM1100890; chebi:67138), C17H25N3O17P2, charge -2, SMILES CC(=O)N[C@H]1[C@@H](OP(=O)([O-])OP(=O)([O-])OC[C@H]2O[C@@H](N3C=CC(=O)NC3=O)[C@H](O)[C@@H]2O)O[C@H](CO)[C@H](O)[C@@H]1O
- alpha-D-Gal-(1->3)-alpha-D-GalNAc-PP-Und (MNXM1132735; metacycM:CPD-24096), C69H113NO17P2, charge -2, SMILES CC(=O)N[C@H]1[C@@H](OP(=O)([O-])OP(=O)([O-])OC/C=C(/C)CC/C=C(/C)CC/C=C(/C)CC/C=C(/C)CC/C=C(/C)CC/C=C(/C)CC/C=C(/C)CC/C=C(/C)CC/C=C(\C)CC/C=C(\C)CCC=C(C)C)O[C@H](CO)[C@H](O)[C@@H]1O[C@H]1O[C@H](CO)[C@H](O)[C@H](O)[C@H]1O
- UDP (MNXM1102128; chebi:58223), C9H11N2O12P2, charge -3, SMILES O=C1C=CN([C@@H]2O[C@H](COP(=O)([O-])OP(=O)([O-])[O-])[C@@H](O)[C@H]2O)C(=O)N1
- beta-D-GalNAc-(1->4)-alpha-D-Gal-(1->3)-alpha-D-GalNAc-PP-Und (MNXM1132744; metacycM:CPD-24110), C77H126N2O22P2, charge -2, SMILES CC(=O)N[C@H]1[C@H](O[C@@H]2[C@H](O)[C@@H](O)[C@@H](O[C@H]3[C@@H](O)[C@@H](CO)O[C@H](OP(=O)([O-])OP(=O)([O-])OC/C=C(/C)CC/C=C(/C)CC/C=C(/C)CC/C=C(/C)CC/C=C(/C)CC/C=C(/C)CC/C=C(/C)CC/C=C(/C)CC/C=C(\C)CC/C=C(\C)CCC=C(C)C)[C@@H]3NC(C)=O)O[C@@H]2CO)O[C@H](CO)[C@H](O)[C@@H]1O
- H(+) (MNXM1; mnx:PROTON), H, charge 1, SMILES [H+]
EC numbers: 2.4.1

The same reaction in each source database:
- MetaCyc RXN-22137: UDP-N-acetyl-alpha-D-galactosamine + alpha-D-Gal-(1->3)-alpha-D-GalNAc-PP-Und => UDP + beta-D-GalNAc-(1->4)-alpha-D-Gal-(1->3)-alpha-D-GalNAc-PP-Und + H+
